Pathway figure: RhoA is overexpressed in cancer and promotes cancer progression via RhoA/ROCK2 signaling pathway
Paper: RhoA-ROCK2 signaling possesses complex pathophysiological functions in cancer progression and shows promising therapeutic potential. Yidi Ning, et al. Cancer Cell Int. 2024;24(NA). PMC11475559, F3
Text mining of the figure suggests these Homo sapiens genes: RHOA, ROCK2, CCND1

Caption: RhoA is overexpressed in cancer and promotes cancer progression via RhoA/ROCK2 signaling pathway. RhoA and its downstream effectors Rock2, myosin II, LIMK, and cofilin play critical roles during G1-S phase progression by regulating the expression of cell cycle proteins p21 and cyclin D1. RhoA regulated by Rho GEFs and GAPs can recruit effectors to form a contraction ring during cell cytokinesis, and the loss of contractile forces can cause asymmetric division. RhoA-mediated actin assembly, protrusion at the front of the cell, and contraction at the body of the cell enhance motility and promote cancer cell invasion and migration. In addtion, RhoA plays an important role in epithelial-mesenchymal transition and the formation of vasculogenic mimicry network. These processes drive cancer stem cells to tumor progression
